# MRR1 regulon (part 1 of 3)

Organism: Candida parapsilosis CDC317
Source: YEASTRACT+
Targets: 3793 genes: 0 with DNA binding evidence, 3793 with expression evidence, 0 with both
Sign: positive means that the factor raises the gene's expression

RT-PCR - wt vs TF mutant (indirect evidence; PMID 25451046). Strain CDC317. Condition: SDB growth, 37ºC. Genes positively regulated (1):
MDR1

RT-PCR - wt vs TF mutant (indirect evidence; PMID 25451046). Strain CDC317. Condition: SDB growth, 37.C. Genes positively regulated (1):
MDR1

RT-PCR - wt vs TF mutant (indirect evidence; PMID 26248365). Strain CDC317. Condition: Not specified. Genes positively regulated (1):
MDR1

RT-qPCR - TF overexpression (indirect evidence; PMID 36028086). Strain CPS-A. Condition: YPD 30ºC. Genes positively regulated (2):
CDR1B, MDR1

RT-qPCR - TF overexpression (indirect evidence; PMID 36028086). Strain CPS-A. Condition: YPD 30ºC. Genes negatively regulated (1):
ERG11

RNA-seq analysis - TF GOF vs WT (indirect evidence; PMID 35699442). Strain Cp30. Condition: Overnight growth in YPD liquid at 30°C; cells transferred to Sabouraud dextrose agar for 24 h at 30°C; loops used to inoculate 20 mL RPMI (with MOPS, 2% glucose, pH 7.0) at OD600 0.1; incubated at 35°C with shaking at 110 rpm for 8 h;. TF Mrr1 contains the mutation R479K associated to Gain-of-Function. Genes positively regulated (1668):
AAC1, ACO1, ADH, AIP2, ALD5, ARO2, ARO3, ARO4, ASN1, ATP1, BCR1, BUD16, CDC60, CHA1, CIT1, CPAR2_100020, CPAR2_100090, CPAR2_100160, CPAR2_100170, CPAR2_100180, CPAR2_100230, CPAR2_100260, CPAR2_100320, CPAR2_100390, CPAR2_100480,
CPAR2_100500, CPAR2_100540, CPAR2_100550, CPAR2_100560, CPAR2_100570, CPAR2_100610, CPAR2_100620, CPAR2_100640, CPAR2_100660, CPAR2_100670, CPAR2_100770, CPAR2_100790, CPAR2_100830, CPAR2_101000, CPAR2_101010, CPAR2_101050, CPAR2_101060, CPAR2_101170, CPAR2_101180, CPAR2_101190, CPAR2_101210, CPAR2_101230, CPAR2_101260, CPAR2_101270, CPAR2_101280,
CPAR2_101290, CPAR2_101310, CPAR2_101340, CPAR2_101370, CPAR2_101390, CPAR2_101410, CPAR2_101420, CPAR2_101430, CPAR2_101450, CPAR2_101470, CPAR2_101480, CPAR2_101490, CPAR2_101510, CPAR2_101530, CPAR2_101600, CPAR2_101630, CPAR2_101680, CPAR2_101690, CPAR2_101760, CPAR2_101770, CPAR2_101790, CPAR2_101860, CPAR2_101900, CPAR2_101910, CPAR2_101940,
CPAR2_101960, CPAR2_102000, CPAR2_102040, CPAR2_102070, CPAR2_102110, CPAR2_102160, CPAR2_102210, CPAR2_102220, CPAR2_102240, CPAR2_102280, CPAR2_102310, CPAR2_102390, CPAR2_102430, CPAR2_102470, CPAR2_102480, CPAR2_102640, CPAR2_102710, CPAR2_102730, CPAR2_102750, CPAR2_102780, CPAR2_102810, CPAR2_102840, CPAR2_102910, CPAR2_103010, CPAR2_103030,
CPAR2_103040, CPAR2_103140, CPAR2_103160, CPAR2_103180, CPAR2_103310, CPAR2_103320, CPAR2_103330, CPAR2_103390, CPAR2_103600, CPAR2_103610, CPAR2_103620, CPAR2_103650, CPAR2_103670, CPAR2_103750, CPAR2_103760, CPAR2_103780, CPAR2_103790, CPAR2_103800, CPAR2_103840, CPAR2_103870, CPAR2_103910, CPAR2_103940, CPAR2_103960, CPAR2_103970, CPAR2_103990,
CPAR2_104010, CPAR2_104030, CPAR2_104070, CPAR2_104130, CPAR2_104150, CPAR2_104180, CPAR2_104240, CPAR2_104260, CPAR2_104280, CPAR2_104360, CPAR2_104370, CPAR2_104410, CPAR2_104430, CPAR2_104490, CPAR2_104530, CPAR2_104550, CPAR2_104580, CPAR2_104600, CPAR2_104670, CPAR2_104710, CPAR2_104730, CPAR2_104740, CPAR2_104750, CPAR2_104880, CPAR2_104920,
CPAR2_104950, CPAR2_104980, CPAR2_105000, CPAR2_105010, CPAR2_105020, CPAR2_105070, CPAR2_105080, CPAR2_105120, CPAR2_105130, CPAR2_105190, CPAR2_105240, CPAR2_105280, CPAR2_105320, CPAR2_105330, CPAR2_105350, CPAR2_105380, CPAR2_105430, CPAR2_105440, CPAR2_105450, CPAR2_105480, CPAR2_105520, CPAR2_105540, CPAR2_105600, CPAR2_105650, CPAR2_105660,
CPAR2_105670, CPAR2_105690, CPAR2_105700, CPAR2_105760, CPAR2_105790, CPAR2_105870, CPAR2_105960, CPAR2_105970, CPAR2_105980, CPAR2_105990, CPAR2_106110, CPAR2_106270, CPAR2_106300, CPAR2_106320, CPAR2_106350, CPAR2_106360, CPAR2_106380, FKS1, CPAR2_106410, CPAR2_106430, CPAR2_106440, CPAR2_106530, CPAR2_106550, CPAR2_106570, CPAR2_106580,
CPAR2_106600, CPAR2_106610, CPAR2_106620, CPAR2_106640, CPAR2_106650, CPAR2_106660, CPAR2_106740, CPAR2_106760, CPAR2_106820, CPAR2_106900, CPAR2_106930, CPAR2_107120, CPAR2_107130, CPAR2_107140, CPAR2_107210, CPAR2_107280, CPAR2_107290, CPAR2_107300, CPAR2_107310, CPAR2_107390, CPAR2_107400, CPAR2_107410, CPAR2_107460, CPAR2_107470, CPAR2_107590,
CPAR2_107600, CPAR2_107630, CPAR2_107640, CPAR2_107670, CPAR2_107750, CPAR2_107830, CPAR2_107870, CPAR2_107880, CPAR2_107890, CPAR2_107950, CPAR2_108020, CPAR2_108030, CPAR2_108080, CPAR2_108140, CPAR2_108150, CPAR2_108170, CPAR2_108180, CPAR2_108260, CPAR2_108330, CPAR2_108380, CPAR2_108410, CPAR2_108420, CPAR2_108460, CPAR2_108600, CPAR2_108720,
CPAR2_108740, CPAR2_108760, CPAR2_108810, CPAR2_108830, CPAR2_108850, CPAR2_108940, CPAR2_109080, CPAR2_109090, CPAR2_109150, CPAR2_109170, CPAR2_109180, CPAR2_109190, CPAR2_109220, CPAR2_109250, CPAR2_109260, CPAR2_109270, CPAR2_109280, CPAR2_109290, CPAR2_109340, CPAR2_109370, CPAR2_109430, CPAR2_109480, CPAR2_109500, CPAR2_109510, CPAR2_109550,
CPAR2_109610, CPAR2_109620, CPAR2_109630, CPAR2_109740, CPAR2_109770, CPAR2_109790, CPAR2_109800, CPAR2_109810, CPAR2_109830, CPAR2_109850, CPAR2_109950, CPAR2_109980, CPAR2_110040, CPAR2_110080, CPAR2_110140, CPAR2_110190, CPAR2_110210, CPAR2_110250, CPAR2_110260, CPAR2_110290, CPAR2_110310, CPAR2_110320, CPAR2_110450, CPAR2_110480, CPAR2_200040,
CPAR2_200090, CPAR2_200140, CPAR2_200270, CPAR2_200290, CPAR2_200330, PGA1, CPAR2_200380, CPAR2_200400, CPAR2_200420, CPAR2_200430, CPAR2_200450, CPAR2_200470, CPAR2_200620, CPAR2_200650, CPAR2_200690, CPAR2_200750, CPAR2_200800, CPAR2_200830, CPAR2_200870, CPAR2_200890, CPAR2_200930, CPAR2_200950, CPAR2_201110, CPAR2_201160, CPAR2_201240,
CPAR2_201310, CPAR2_201360, CPAR2_201380, CPAR2_201390, CPAR2_201400, CPAR2_201410, CPAR2_201480, CPAR2_201500, CPAR2_201560, CPAR2_201600, CPAR2_201660, CPAR2_201670, CPAR2_201820, CPAR2_201830, CPAR2_201840, CPAR2_201860, CPAR2_201880, CPAR2_201920, CPAR2_201930, CPAR2_201940, CPAR2_201970, CPAR2_201980, CPAR2_201990, CPAR2_202000, CPAR2_202030,
CPAR2_202040, CPAR2_202100, CPAR2_202110, CPAR2_202140, CPAR2_202170, CPAR2_202180, CPAR2_202200, CPAR2_202230, CPAR2_202240, CPAR2_202250, CPAR2_202290, CPAR2_202350, CPAR2_202400, CPAR2_202410, CPAR2_202500, CPAR2_202510, CPAR2_202550, CPAR2_202570, CPAR2_202590, CPAR2_202700, CPAR2_202710, CPAR2_202720, CPAR2_202730, CPAR2_202750, CPAR2_202900,
CPAR2_202920, CPAR2_202930, CPAR2_202940, CPAR2_203030, CPAR2_203080, CPAR2_203090, CPAR2_203100, CPAR2_203130, CPAR2_203140, CPAR2_203160, CPAR2_203240, CPAR2_203250, CPAR2_203280, CPAR2_203410, CPAR2_203450, CPAR2_203470, CPAR2_203480, CPAR2_203540, CPAR2_203550, CPAR2_203560, CPAR2_203580, CPAR2_203600, CPAR2_203610, CPAR2_203620, CPAR2_203630,
CPAR2_203690, CPAR2_203900, CPAR2_203910, CPAR2_203920, CPAR2_203930, CPAR2_203950, CPAR2_203980, CPAR2_204020, CPAR2_204030, CPAR2_204070, CPAR2_204080, CPAR2_204090, CPAR2_204120, CPAR2_204130.1, CPAR2_204170, CPAR2_204190, CPAR2_204230, CPAR2_204310, CPAR2_204380, CPAR2_204470, CPAR2_204540, CPAR2_204570, CPAR2_204620, CPAR2_204630, CPAR2_204640,
CPAR2_204650, CPAR2_204680, CPAR2_204730, CPAR2_204740, CPAR2_204780, CPAR2_204800, CPAR2_204830, CPAR2_204960, CPAR2_204970, CPAR2_204980, CPAR2_204990, CPAR2_205050, CPAR2_205110, CPAR2_205180, CPAR2_205230, CPAR2_205260, CPAR2_205320, CPAR2_205400, CPAR2_205460, CPAR2_205480, CPAR2_205500, CPAR2_205620, CPAR2_205670, CPAR2_205740, CPAR2_205750,
CPAR2_205760, CPAR2_205770, CPAR2_205810, CPAR2_205820, CPAR2_205830, CPAR2_205880, CPAR2_205890, CPAR2_205960, CPAR2_205980, CPAR2_206000, CPAR2_206060, CPAR2_206080, CPAR2_206170, CPAR2_206220, CPAR2_206290, CPAR2_206320, CPAR2_206340, CPAR2_206380, CPAR2_206400, CPAR2_206420, CPAR2_206430, CPAR2_206460, CPAR2_206480, CPAR2_206510, CPAR2_206590,
CPAR2_206620, CPAR2_206630, CPAR2_206640, CPAR2_206690, CPAR2_206700, CPAR2_206710, CPAR2_206740, CPAR2_206780, CPAR2_206790, CPAR2_206800, CPAR2_206810, CPAR2_206860, CPAR2_206930, CPAR2_206960, CPAR2_206970, CPAR2_207000, CPAR2_207010, CPAR2_207190, CPAR2_207300, CPAR2_207320, CPAR2_207380, CPAR2_207390, CPAR2_207410, CPAR2_207430, CPAR2_207510,
CPAR2_207520, CPAR2_207540, CPAR2_207550, CPAR2_207590, CPAR2_207640, CPAR2_207720, CPAR2_207750, CPAR2_207820, CPAR2_207870, CPAR2_207910, CPAR2_207930, CPAR2_207940, CPAR2_207950, CPAR2_207960, CPAR2_208050, CPAR2_208130, CPAR2_208140, CPAR2_208160, CPAR2_208240, CPAR2_208260, CPAR2_208270, CPAR2_208310, CPAR2_208320, CPAR2_208400, CPAR2_208410,
CPAR2_208440, CPAR2_208470, CPAR2_208480, CPAR2_208520, CPAR2_208650, CPAR2_208660, CPAR2_208690, CPAR2_208740, CPAR2_208800, CPAR2_208830, CPAR2_208850, CPAR2_208860, CPAR2_208920, CPAR2_208930, CPAR2_208990, CPAR2_209010, CPAR2_209080, CPAR2_209090, CPAR2_209220, CPAR2_209230, CPAR2_209300, CPAR2_209350, CPAR2_209360, CPAR2_209380, CPAR2_209390,
CPAR2_209410, CPAR2_209440, CPAR2_209450, CPAR2_209500, CPAR2_209510, CPAR2_209540, CPAR2_209550, CPAR2_209570, CPAR2_209640, CPAR2_209670, CPAR2_209730, CPAR2_209740, CPAR2_209780, CPAR2_209790, CPAR2_209830, CPAR2_209840, CPAR2_209880, CPAR2_209920, CPAR2_209950, CPAR2_209960, CPAR2_209980, CPAR2_210000, CPAR2_210020, CPAR2_210070, CPAR2_210140,
CPAR2_210160, CPAR2_210170, CPAR2_210180, CPAR2_210250, CPAR2_210260, CPAR2_210270, CPAR2_210280, CPAR2_210290, CPAR2_210310, CPAR2_210360, CPAR2_210410, CPAR2_210460, CPAR2_210470, CPAR2_210520, CPAR2_210540, CPAR2_210610, CPAR2_210620, CPAR2_210630, CPAR2_210660, CPAR2_210680, CPAR2_210770, CPAR2_210810, CPAR2_210820, CPAR2_210850, CPAR2_210900,
CPAR2_210910, CPAR2_210920, CPAR2_210970, CPAR2_211020, CPAR2_211140, CPAR2_211150, CPAR2_211190, CPAR2_211200, CPAR2_211210, CPAR2_211230, CPAR2_211260, CPAR2_211280, CPAR2_211290, CPAR2_211350, CPAR2_211380, CPAR2_211390, CPAR2_211460, CPAR2_211480, CPAR2_211600, IDH2, CPAR2_211620, CPAR2_211630, CPAR2_211640, CPAR2_211660, CPAR2_211700,
CPAR2_211720, CPAR2_211730, CPAR2_211750, CPAR2_212010, CPAR2_212070, CPAR2_212110, CPAR2_212120, CPAR2_212140, CPAR2_212150, CPAR2_212180, CPAR2_212200, CPAR2_212240, CPAR2_212270, CPAR2_212290, CPAR2_212300, CPAR2_212520, CPAR2_212540, CPAR2_212560, CPAR2_212570, CPAR2_212590, CPAR2_212620, CPAR2_212680, CPAR2_212720, CPAR2_212730, CPAR2_212740,
CPAR2_212750, CPAR2_212800, CPAR2_212840, OCT1, CPAR2_213040, SOD4, CPAR2_213170, CPAR2_213180, CPAR2_213250, CPAR2_213290, CPAR2_213320, CPAR2_213340, CPAR2_213350, CPAR2_213360, CPAR2_213390, CPAR2_213410, CPAR2_213420, CPAR2_213440, CPAR2_213470, CPAR2_213480, CPAR2_213500, CPAR2_213570, CPAR2_213600, CPAR2_213610, NDT80,
CPAR2_213650, CPAR2_213710, CPAR2_213720, CPAR2_213730, CPAR2_213810, CPAR2_213920, CPAR2_213930, CPAR2_213950, CPAR2_213960, CPAR2_214010, CPAR2_214060, CPAR2_214080, CPAR2_214100, CPAR2_214170, CPAR2_300090, CPAR2_300110, CSA1, CPAR2_300130, CPAR2_300140, CPAR2_300180, CPAR2_300230, CPAR2_300240, CPAR2_300260, CPAR2_300270, CPAR2_300300,
CPAR2_300380, CPAR2_300390, CPAR2_300430, CPAR2_300590, CPAR2_300650, CPAR2_300700, CPAR2_300760, CPAR2_300770, CPAR2_300790, CPAR2_300810, CPAR2_300820, CPAR2_300910, CPAR2_300970, CPAR2_300980, CPAR2_300990, CPAR2_301000, CPAR2_301050, CPAR2_301060, CPAR2_301270, CPAR2_301300, CPAR2_301320, CPAR2_301370, CPAR2_301400, CPAR2_301470, CPAR2_301480,
CPAR2_301490, CPAR2_301550, CPAR2_301560, CPAR2_301580, CPAR2_301610, CPAR2_301640, CPAR2_301670, CPAR2_301700, CPAR2_301750, CPAR2_301810, CPAR2_301830, CPAR2_301920, CPAR2_301950, CPAR2_301980, CPAR2_302030, CPAR2_302060, PHR1, CPAR2_302150, CPAR2_302160, CPAR2_302190, CPAR2_302210, CPAR2_302310, CPAR2_302320, CPAR2_302330, CPAR2_302370,
CPAR2_302390, CPAR2_302420, CPAR2_302480, CPAR2_302490, CPAR2_302500, CPAR2_302530, CPAR2_302555, CPAR2_302580, CPAR2_302600, CPAR2_302610, CPAR2_302670, CPAR2_302710, CPAR2_302850, CPAR2_302860, CPAR2_302880, CPAR2_302890, CPAR2_302960, CPAR2_302970, CPAR2_302990, CPAR2_303080, CPAR2_303160, CPAR2_303170, CPAR2_303210, CPAR2_303220, CPAR2_303250,
CPAR2_303360, CPAR2_303400, CPAR2_303450, CPAR2_303460, CPAR2_303470, CPAR2_303520, CPAR2_303610, CPAR2_303630, CPAR2_303640, CPAR2_303650, CPAR2_303660, CPAR2_303760, CPAR2_303810, CPAR2_303820, CPAR2_303830, CPAR2_303840, CPAR2_303860, CPAR2_303870, CPAR2_303880, CPAR2_303930, CPAR2_303950, CPAR2_303960, CPAR2_303970, CPAR2_304090, CPAR2_304170,
CPAR2_304180, CPAR2_304200, CPAR2_304220, CPAR2_304300, CPAR2_304310, CPAR2_304320, CDR1B, CPAR2_400010, CPAR2_400030, CPAR2_400040, CPAR2_400060, CPAR2_400090, CPAR2_400095, CPAR2_400100, CPAR2_400110, CPAR2_400120, CPAR2_400130, CPAR2_400140, CPAR2_400150, CPAR2_400200, CPAR2_400240, CPAR2_400250, CPAR2_400310, CPAR2_400320, CPAR2_400340,
CPAR2_400380, CPAR2_400400, CPAR2_400410, CPAR2_400450, CPAR2_400470, CPAR2_400600, CPAR2_400630, CPAR2_400700, CPAR2_400750, CPAR2_400760, CPAR2_400800, CPAR2_400870, CPAR2_400930, CPAR2_400960, CPAR2_400980, CPAR2_401000, CPAR2_401010, CPAR2_401050, CPAR2_401110, CPAR2_401120, CPAR2_401140, CPAR2_401170, CPAR2_401210, CPAR2_401260, CPAR2_401290,
CPAR2_401330, CPAR2_401360, CPAR2_401420, CPAR2_401430, CPAR2_401460, CPAR2_401480, CPAR2_401490, CPAR2_401500, CPAR2_401520, CPAR2_401530, CPAR2_401560, CPAR2_401570, CPAR2_401610, CPAR2_401750, CPAR2_401760, CPAR2_401800, CPAR2_401810, CPAR2_401870, CPAR2_401890, CPAR2_401930, CPAR2_401960, CPAR2_402070, CPAR2_402080, CPAR2_402090, CPAR2_402110,
CPAR2_402120, CPAR2_402140, CPAR2_402210, CPAR2_402220, CPAR2_402270, CPAR2_402280, CPAR2_402390, CPAR2_402400, CPAR2_402430, CPAR2_402470, CPAR2_402480, CPAR2_402490, CPAR2_402530, CPAR2_402540, CPAR2_402550, CPAR2_402740, CPAR2_402770, CPAR2_402900, RBT51, CPAR2_402980, CPAR2_403070, CPAR2_403100, CPAR2_403110, CPAR2_403140, CPAR2_403160,
CPAR2_403300, CPAR2_403320, CPAR2_403350, CPAR2_403360, CPAR2_403370, CPAR2_403380, CPAR2_403390, CPAR2_403400, CPAR2_403420, CPAR2_403460, CPAR2_403480, CPAR2_403590, CPAR2_403620, CPAR2_403660, CPAR2_403670, CPAR2_403680, CPAR2_403800, CPAR2_403810, CPAR2_403830, CPAR2_403840, CPAR2_403860, CPAR2_403920, CPAR2_403960, CPAR2_404000, CPAR2_404010,
CPAR2_404020, CPAR2_404040, CPAR2_404060, CPAR2_404070, CPAR2_404080, CPAR2_404090, CPAR2_404100, CPAR2_404130, CPAR2_404160, CPAR2_404340, CPAR2_404450, CPAR2_404480, CPAR2_404540, CPAR2_404550, CPAR2_404580, CPAR2_404600, CPAR2_404630, CPAR2_404640, CPAR2_404670, CPAR2_404730, CPAR2_404860, CPAR2_404870, CPAR2_404890, CPAR2_404920, CPAR2_404940,
CPAR2_404960, CPAR2_404990, CPAR2_405080, CPAR2_405140, CPAR2_405190, CPAR2_405270, CPAR2_405280, CPAR2_405310, CPAR2_405330, CPAR2_405370, CPAR2_405390, CPAR2_405400, CPAR2_405450, CPAR2_405490, CPAR2_405500, CPAR2_405570, CPAR2_405590, CPAR2_405670, CPAR2_405680, CPAR2_405710, CPAR2_405730, CPAR2_405750, CPAR2_405840, CPAR2_405890, CPAR2_405940,
CPAR2_405950, CPAR2_405960, CPAR2_406100, CPAR2_406120, CPAR2_406150, CPAR2_406160, CPAR2_406270, CPAR2_406360, CPAR2_406400, CPAR2_406410, CPAR2_406420, CPAR2_406490, CPAR2_406540, CPAR2_406600, CPAR2_406640, CPAR2_406710, CPAR2_406720, CPAR2_406730, CPAR2_406770, CPAR2_406790, CPAR2_406810, CPAR2_406850, CPAR2_406940, CPAR2_406960, CPAR2_407030,
CPAR2_407040, CPAR2_407070, CPAR2_407110, CPAR2_407120, CPAR2_407130, CPAR2_407140, CPAR2_407150, CPAR2_407160, CPAR2_407180, CPAR2_407200, CPAR2_407270, CPAR2_407310, MP65, CPAR2_407430, CPAR2_407450, CPAR2_407470, CPAR2_407490, CPAR2_407520, CPAR2_407550, CPAR2_407560, CPAR2_407590, CPAR2_407600, CPAR2_407620, CPAR2_407650, CPAR2_407680,
CPAR2_407690, CPAR2_407710, CPAR2_407770, CPAR2_407780, CPAR2_407830, CPAR2_407880, CPAR2_407890, CPAR2_407940, CPAR2_500070, CPAR2_500090, CPAR2_500140, CPAR2_500150, CPAR2_500230, CPAR2_500250, CPAR2_500260, CPAR2_500280, CPAR2_500370, CPAR2_500420, CPAR2_500430, CPAR2_500440, CPAR2_500460, CPAR2_500480, CPAR2_500570, CPAR2_500580, CPAR2_500620,
CPAR2_500640, CPAR2_500690, CPAR2_500720, CPAR2_500730, CPAR2_500740, CPAR2_500750, CPAR2_500790, CPAR2_500800, CPAR2_500870, CPAR2_500890, CPAR2_500930, CPAR2_500960, CPAR2_500970, CPAR2_500990, CPAR2_501000, CPAR2_501070, CPAR2_501080, CPAR2_501180, CPAR2_501230, CPAR2_501250, CPAR2_501260, CPAR2_501270, CPAR2_501350, CPAR2_501480, CPAR2_501520,
CPAR2_501590, CPAR2_501610, CPAR2_501680, CPAR2_501690, CPAR2_501710, CPAR2_501730, CPAR2_501740, CPAR2_501820, CPAR2_501830, CPAR2_501860, CPAR2_502000, CPAR2_502050, CPAR2_502060, CPAR2_502090, CPAR2_502100, CPAR2_502180, CPAR2_502190, CPAR2_502200, CPAR2_502210, CPAR2_502240, CPAR2_502250, CPAR2_502260, CPAR2_502270, CPAR2_502280, CPAR2_502290,
CPAR2_502300, CPAR2_502360, CPAR2_502390, CPAR2_502440, CPAR2_502490, CPAR2_502700, CPAR2_502720, ERG4, CPAR2_503040, CPAR2_503100, CPAR2_503110, UTR2, CPAR2_503210, CPAR2_503290, CPAR2_503340, CPAR2_503410, CPAR2_503420, CPAR2_503440, CPAR2_503450, CPAR2_503550, CPAR2_503560, CPAR2_503620, CPAR2_503680, CPAR2_503690, CPAR2_503720,
CPAR2_503730, CPAR2_503760, CPAR2_503790, CPAR2_503860, CPAR2_503870, CPAR2_503940, CPAR2_503970, CPAR2_503980, CPAR2_503990, CPAR2_504060, CPAR2_504100, CPAR2_504110, CPAR2_504120, CPAR2_504160, CPAR2_504170, CPAR2_504180, CPAR2_504190, CPAR2_600040, CPAR2_600050, CPAR2_600110, CPAR2_600140, CPAR2_600170, CPAR2_600200, CPAR2_600210, CPAR2_600240,
CPAR2_600260, CPAR2_600320, CPAR2_600340, CPAR2_600360, CPAR2_600370, CPAR2_600380, CPAR2_600400, CPAR2_600410, CPAR2_600480, CPAR2_600560, CPAR2_600620, CPAR2_600630, CPAR2_600660, CPAR2_600710, CPAR2_600740, CPAR2_600760, CPAR2_600780, CPAR2_600790, CPAR2_600810, CPAR2_600830, CPAR2_600950, CPAR2_601040, CPAR2_601100, CPAR2_601170, CPAR2_601250,
CPAR2_601290, CPAR2_601330, CPAR2_601340, CPAR2_601380, CPAR2_601430, CPAR2_601440, CPAR2_601450, CPAR2_601460, CPAR2_601470, CPAR2_601480, CPAR2_601490, CPAR2_601500, CPAR2_601530, CPAR2_601540, CPAR2_601550, CPAR2_601560, CPAR2_601580, CPAR2_601830, CPAR2_601840, CPAR2_601870, CPAR2_601900, CPAR2_601920, CPAR2_601950, CPAR2_601990, CPAR2_602070,
CPAR2_602110, CPAR2_602130, CPAR2_602140, CPAR2_602160, CPAR2_602170, CPAR2_602250, CPAR2_602350, CPAR2_602390, CPAR2_602400, CPAR2_602460, CPAR2_602530, CPAR2_602550, CPAR2_602580, CPAR2_602730, CPAR2_602750, CPAR2_602820, CPAR2_602830, CPAR2_602850, CPAR2_602940, MDR1B, CPAR2_603020, CPAR2_603060, CPAR2_603070, CPAR2_603100, CPAR2_603150,
CPAR2_603170, CPAR2_603200, CPAR2_603240, CPAR2_603260, CPAR2_603350, CPAR2_603490, CPAR2_603530, CPAR2_603760, CPAR2_603800, CPAR2_700040, CPAR2_700120, CPAR2_700290, CPAR2_700300, CPAR2_700340, CPAR2_700350, CPAR2_700360, CPAR2_700380, CPAR2_700410, CPAR2_700450, CPAR2_700480, CPAR2_700510, CPAR2_700530, CPAR2_700540, CPAR2_700660, CPAR2_700720,
CPAR2_700730, CPAR2_700790, CPAR2_700810, CPAR2_700820, CPAR2_700830, CPAR2_700930, CPAR2_701010, CPAR2_701070, CPAR2_701080, CPAR2_701090, CPAR2_701130, CPAR2_701170, CPAR2_701180, CPAR2_701310, CPAR2_701320, CPAR2_701340, CPAR2_701360, CPAR2_701370, CPAR2_701380, CPAR2_701440, CPAR2_701460, CPAR2_701590, CPAR2_701640, CPAR2_701680, CPAR2_701760,
CPAR2_701770, CPAR2_701800, CPAR2_701820, CPAR2_701900, CPAR2_701910, CPAR2_701950, CPAR2_701960, CPAR2_701980, CPAR2_702020, CPAR2_702060, CPAR2_702080, CPAR2_702100, CPAR2_702140, CPAR2_702160, CPAR2_702190, CPAR2_702260, CPAR2_702280, CPAR2_702290, CPAR2_702300, CPAR2_702310, CPAR2_702440, CPAR2_702450, CPAR2_702480, CPAR2_702510, CPAR2_702560,
CPAR2_702620, CPAR2_702630, CPAR2_702640, CPAR2_702690, CPAR2_702710, CPAR2_702780, CPAR2_702890, CPAR2_702900, CPAR2_703020, CPAR2_703130, CPAR2_703180, CPAR2_703240, CPAR2_703250, CPAR2_703290, CPAR2_703320, CPAR2_703330, CPAR2_703340, CPAR2_703410, CPAR2_703470, CPAR2_703500, CPAR2_703510, CPAR2_703690, CPAR2_703700, CPAR2_703750, CPAR2_703820,
CPAR2_703850, CPAR2_703870, CPAR2_703960, CPAR2_704090, CPAR2_704140, CPAR2_704150, CPAR2_704230, CPAR2_704240, CPAR2_704250, CPAR2_704260, CPAR2_800030, CPAR2_800050, CPAR2_800100, CPAR2_800150, CPAR2_800160, CPAR2_800170, CPAR2_800180, GZF3, CPAR2_800330, CPAR2_800350, CPAR2_800360, CPAR2_800380, CPAR2_800400, CPAR2_800420, CPAR2_800430,
CPAR2_800470, CPAR2_800490, CPAR2_800510, CPAR2_800520, CPAR2_800530, CPAR2_800550, CPAR2_800560, CPAR2_800590, CPAR2_800660, CPAR2_800780, CPAR2_800800, DAL81, CPAR2_800900, CPAR2_800910, CPAR2_800940, CPAR2_800980, CPAR2_800990, CPAR2_801050, CPAR2_801100, CPAR2_801120, CPAR2_801170, CPAR2_801180, CPAR2_801190, CPAR2_801240, CPAR2_801320,
CPAR2_801340, CPAR2_801370, CPAR2_801380, CPAR2_801420, CPAR2_801430, CPAR2_801440, CPAR2_801570, CPAR2_801590, CPAR2_801600, CPAR2_801620, CPAR2_801670, CPAR2_801740, CPAR2_801770, CPAR2_801790, CPAR2_801800, CPAR2_801820, CPAR2_801870, CPAR2_801880, CPAR2_801920, CPAR2_801950, CPAR2_801990, CPAR2_802000, CPAR2_802080, CPAR2_802100, CPAR2_802110,
CPAR2_802150, CPAR2_802160, CPAR2_802200, CPAR2_802230, CPAR2_802250, CPAR2_802260, CPAR2_802270, CPAR2_802280, CPAR2_802330, CPAR2_802390, CPAR2_802430, CPAR2_802460, CPAR2_802480, CPAR2_802490, CPAR2_802540, CPAR2_802590, CPAR2_802620, CPAR2_802630, CPAR2_802640, CPAR2_802650, CPAR2_802660, CPAR2_802670, CPAR2_802680, CPAR2_802740, CPAR2_802790,
CPAR2_802840, CPAR2_802920, CPAR2_802940, CPAR2_802970, CPAR2_803050, CPAR2_803150, CPAR2_803280, CPAR2_803300, CPAR2_803310, CPAR2_803400, CPAR2_803410, CPAR2_803420, CPAR2_803560, CPAR2_803630, CPAR2_803640, CPAR2_803660, CPAR2_803700, CPAR2_803790, CPAR2_803820, CPAR2_803910, CPAR2_803940, CPAR2_803950, CPAR2_803990, CPAR2_804000, CPAR2_804140,
CPAR2_804200, CPAR2_804350, CPAR2_804440, CPAR2_804450, CPAR2_804510, CPAR2_804520, CPAR2_804630, CPAR2_804640, CPAR2_804660, CPAR2_804690, CPAR2_804730, CPAR2_804830, CPAR2_804850, CPAR2_804910, CPAR2_804950, CPAR2_805000, CPAR2_805010, CPAR2_805030, CPAR2_805040, CPAR2_805050, CPAR2_805240, CPAR2_805260, CPAR2_805350, CPAR2_805400, CPAR2_805410,
CPAR2_805500, CPAR2_805540, CPAR2_805560, CPAR2_805740, CPAR2_805800, CPAR2_805810, CPAR2_805840, CPAR2_805850, CPAR2_805920, CPAR2_805930, CPAR2_805940, CPAR2_805950, CPAR2_805960, CPAR2_805980, CPAR2_806050, CPAR2_806100, CPAR2_806110, CPAR2_806140, CPAR2_806170, CPAR2_806210, CPAR2_806250, CPAR2_806280, CPAR2_806290, CPAR2_806300, CPAR2_806340,
CPAR2_806370, CPAR2_806470, CPAR2_806510, CPAR2_806520, CPAR2_806560, CPAR2_806580, CPAR2_806680, CPAR2_806700, CPAR2_806740, CPAR2_806760, CPAR2_806770, CPAR2_806780, CPAR2_806790, CPAR2_806800, CPAR2_806890, CPAR2_806910, CPAR2_806920, CPAR2_806950, CPAR2_806970, CPAR2_807000, CPAR2_807010, CPAR2_807060, CPAR2_807110, CPAR2_807130, CPAR2_807160,
CPAR2_807180, CPAR2_807190, CPAR2_807250, CPAR2_807260, CPAR2_807350, CPAR2_807380, CPAR2_807420, CPAR2_807440, CPAR2_807460, CPAR2_807480, CPAR2_807490, CPAR2_807500, CPAR2_807510, CPAR2_807520, CPAR2_807530, CPAR2_807560, CPAR2_807570, CPAR2_807590, CPAR2_807630, CPAR2_807650, CPAR2_807670, CPAR2_807680, CPAR2_807690, CPAR2_807710, CPAR2_807720,
CPAR2_807750, CPAR2_807790, CPAR2_807800, CPAR2_807900, CPAR2_807910, CPAR2_808030, CPAR2_808060, CPAR2_808080, CPAR2_808190, CPAR2_808200, CPAR2_808220, CPAR2_808240, CPAR2_808290, CPAR2_808420, CPAR2_808430, CPAR2_808440, CPAR2_808470, CPAR2_808480, CPAR2_808500, CPAR2_808520, CPAR2_808540, CPAR2_808550, CPAR2_808570, CPAR2_808620, CPAR2_808730,
CPAR2_808860, CPAR2_808930, CPAR2_808940, CPAR2_808950, CPAR2_809020, CPAR2_809030, CPH1, CUP9, CYC1, DAC1, DAG7, DED81, FAV2, FPH1, FRP1, GAP2, GAT1, GCD11, GCN3, GCN4, GCV1, GCV2, GDH3, GDX1, GLK1,
GRP2, HGC1, HIP1, HIS3, HIS7, HOM2, HSP60, HSX11, ILS1, ILV2, ILV3, ILV5, ILV6, KAR2, KGD1, KGD2, KRE1, LAP4, LAT1, LEU42, LPD1, LPG20, LSC1, LYS2, MDR1,
MGE1, MIS12, MLS1, MNP1, MNT2, MRPL4, MRPL6, MRR1, MUP1, OYE32, PCL1, PCL5, PDA1, PDB1, PDR16, PGA6, PIF1, PRO1, PTR2, REI1, RPA190, RPO21, RPO41, RTA3, SADH,
SAP7, SCH9, SER33, SLS1, SOU2, STP4, SUP35, THR1, TRP3, TRP4, TRP5, TUF1, TYS1, URA3, VAS1, WSC1, YHM2, ZWF1

RNA-seq analysis - TF GOF vs WT (indirect evidence; PMID 35699442). Strain Cp30. Condition: Overnight growth in YPD liquid at 30°C; cells transferred to Sabouraud dextrose agar for 24 h at 30°C; loops used to inoculate 20 mL RPMI (with MOPS, 2% glucose, pH 7.0) at OD600 0.1; incubated at 35°C with shaking at 110 rpm for 8 h;. TF Mrr1 contains the mutation R479K associated to Gain-of-Function. Genes negatively regulated (1538):
ACB1, AOX2, APC1, ARG1, ARG8, ATC1, ATF1, BUL1, CDR1, CFL5, COX15, CPA1, CPA2, CPAR2_100030, CPAR2_100040, CPAR2_100100, PGA4, CPAR2_100120, CPAR2_100270, CPAR2_100360, CPAR2_100370, CPAR2_100400, CPAR2_100420, CPAR2_100430, CPAR2_100490,
CPAR2_100510, CPAR2_100530, CPAR2_100580, CPAR2_100720, CPAR2_100730, CPAR2_100750, CPAR2_100760, CPAR2_100780, CPAR2_100850, CPAR2_100850.1, CPAR2_100880, CPAR2_100910, CPAR2_100920, CPAR2_100930, CPAR2_101020, CPAR2_101070, CPAR2_101100, CPAR2_101110, CPAR2_101120, CPAR2_101140, CPAR2_101200, CPAR2_101240, CPAR2_101320, CPAR2_101330, CPAR2_101350,
CPAR2_101360, CPAR2_101400, CPAR2_101520, CPAR2_101550, CPAR2_101610, CPAR2_101620, CPAR2_101670, CPAR2_101710, CPAR2_101740, CPAR2_101800, CPAR2_101810, CPAR2_101820, CPAR2_101830, CPAR2_101870, CPAR2_101920, CPAR2_101970, CPAR2_102010, CPAR2_102020, CPAR2_102030, CPAR2_102060, CPAR2_102090, CPAR2_102120, CPAR2_102130, CPAR2_102140, CPAR2_102150,
CPAR2_102180, CPAR2_102190, CPAR2_102230, CPAR2_102250, CPAR2_102270, CPAR2_102290, CPAR2_102330, CPAR2_102340, CPAR2_102350, CPAR2_102440, CPAR2_102450, CPAR2_102460, CPAR2_102490, CPAR2_102510, CPAR2_102520, CPAR2_102530, CPAR2_102560, CPAR2_102590, CPAR2_102630, CPAR2_102670, CPAR2_102690, CPAR2_102720, CPAR2_102860, CPAR2_102880, CPAR2_102900,
CPAR2_102930, CPAR2_102970, CPAR2_103000, CPAR2_103020, CPAR2_103050, CPAR2_103060, CPAR2_103080, CPAR2_103090, CPAR2_103120, CPAR2_103130, CPAR2_103210, CPAR2_103230, CPAR2_103250, CPAR2_103260, CPAR2_103280, CPAR2_103290, CPAR2_103360, CPAR2_103370, CPAR2_103380, CPAR2_103400, CPAR2_103410, CPAR2_103450, CPAR2_103470, CPAR2_103510, CPAR2_103520,
CPAR2_103530, CPAR2_103590, CPAR2_103630, CPAR2_103640, CPAR2_103690, CPAR2_103700, HAC1, CPAR2_103810, CPAR2_103860, CPAR2_103920, CPAR2_103930, CPAR2_104020, CPAR2_104060, CPAR2_104100, CPAR2_104220, CPAR2_104230, CPAR2_104250, CPAR2_104320, CPAR2_104330, CPAR2_104350, CPAR2_104400, CPAR2_104420, CPAR2_104450, CPAR2_104460, CPAR2_104540,
CPAR2_104570, CPAR2_104590, CPAR2_104630, CPAR2_104640, CPAR2_104650, CPAR2_104680, CPAR2_104720, CPAR2_104770, CPAR2_104820, CPAR2_104830, CPAR2_104960, CPAR2_104990, CPAR2_105040, CPAR2_105090, CPAR2_105140, CPAR2_105150, CPAR2_105290, CPAR2_105300, CPAR2_105310, CPAR2_105390, CPAR2_105400, CPAR2_105410, CPAR2_105470, CPAR2_105500, CPAR2_105610,

Systematic name: CPAR2_807270
